spermine and spermidine degradation III

Organism: Arabidopsis thaliana
Source: AraCyc PMN 17

Steps:
1. spermine + dioxygen + H2O => spermidine + 3-aminopropanal + hydrogen peroxide (EC 1.5.3.17, 1.5.3.16; RXN-9015)
   enzyme: non-specific polyamine oxidase, encoded by AT4G29720, AT2G43020
   enzyme: spermine oxidase, encoded by PAO3 (AT3G59050); inhibited by putrescine, guazatine, aminoguanidinium; evidence: PMID 18583528. Note: The cDNA of Arabidopsis PAO3 was expressed in E. coli and purified. PAO3 is an FAD-containing polyamine oxidase (PAO). PAO3 oxidizes spermine and spermidine, but not putrescine. The substrate specificity was determined for the purified enzyme. It showed the following substrate preferences in vitro: spermidine > spermine > N1-acetylspermidine > N1-acetylspermine. The corresponding Kcat/Km for each substrate was determined as 6.12, 0.31, 0.042 and 0.01, respectively. Well-known PAO inhibitors guazatine and aminoguanidine were shown to inhibit the enzyme activity, with a Ki of 0.028 uM and 1.08 uM, respectively. Putrescine was also inhibitory, with a Ki of 61.5 uM.
   enzyme: spermine oxidase, encoded by PAO4 (AT1G65840); evidence: PMID 18703589. Note: The cDNA of Arabidopsis PAO4 was expressed in E. coli and purified. AtPAO4 is a flavoprotein. The recombinant enzyme was shown to specifically convert spermine to spermidine. No enzyme activity was detected with spermidine, putrescine, or N1-acetylspermine. AtPAO4 is the major PAO (polyamine oxidase) isoform expressed in Arabidopsis roots.
   enzyme: spermine oxidase, encoded by PAO1 (AT5G13700); evidence: PMID 16778015. Note: spermine oxidase (PAO) is a flavin adenine dinucleotide-dependent enzyme involved in polyamine catabolism. A database search within the Arabidopsis genome sequence showed the presence of a gene (PAO1) encoding a putative PAO with 45% amino acid sequence identity with the maize gene MPAO. The PAO1 cDNA was isolated and expressed in Escherichia coli. The recombinant protein was purified and was shown to be a flavoprotein able to oxidize spermine, norspermine, and N1-acetylspermine [PMID 16778015] The enzyme has a substrate oxidation mode similar to that of animal SMOX-encoded PAOs (which produce 3-aminopropanal) and different from currently characterized plant polyamine oxidases, which produce propane-1,3-diamine (see polyamine oxidase (propane-1,3-diamine forming)).
2. spermidine + dioxygen + H2O => putrescine + 3-aminopropanal + hydrogen peroxide (EC 1.5.3.17; RXN-12089)
   enzyme: non-specific polyamine oxidase, encoded by AT4G29720, AT2G43020
   enzyme: spermidine oxidase, encoded by PAO3 (AT3G59050); inhibited by aminoguanidinium, putrescine, guazatine; evidence: PMID 18583528. Note: The cDNA of Arabidopsis PAO3 was expressed in E. coli and purified. PAO3 is an FAD-containing polyamine oxidase (PAO). PAO3 oxidizes spermine and spermidine, but not putrescine. The substrate specificity was determined for the purified enzyme. It showed the following substrate preferences in vitro: spermidine > spermine > N1-acetylspermidine > N1-acetylspermine. The corresponding Kcat/Km for each substrate was determined as 6.12, 0.31, 0.042 and 0.01, respectively. Well-known PAO inhibitors guazatine and aminoguanidine were shown to inhibit the enzyme activity, with a Ki of 0.028 uM and 1.08 uM, respectively. Putrescine was also inhibitory, with a Ki of 61.5 uM.
   enzyme: Probable polyamine oxidase 4, encoded by PAO4 (AT1G65840); evidence: PMID 18703589. Note: The cDNA of Arabidopsis PAO4 was expressed in E. coli and purified. AtPAO4 is a flavoprotein. The recombinant enzyme was shown to specifically convert spermine to spermidine. No enzyme activity was detected with spermidine, putrescine, or N1-acetylspermine. AtPAO4 is the major PAO (polyamine oxidase) isoform expressed in Arabidopsis roots.
   enzyme: Polyamine oxidase 1, encoded by PAO1 (AT5G13700); evidence: PMID 16778015. Note: spermine oxidase (PAO) is a flavin adenine dinucleotide-dependent enzyme involved in polyamine catabolism. A database search within the Arabidopsis genome sequence showed the presence of a gene (PAO1) encoding a putative PAO with 45% amino acid sequence identity with the maize gene MPAO. The PAO1 cDNA was isolated and expressed in Escherichia coli. The recombinant protein was purified and was shown to be a flavoprotein able to oxidize spermine, norspermine, and N1-acetylspermine [PMID 16778015] The enzyme has a substrate oxidation mode similar to that of animal SMOX-encoded PAOs (which produce 3-aminopropanal) and different from currently characterized plant polyamine oxidases, which produce propane-1,3-diamine (see polyamine oxidase (propane-1,3-diamine forming)).

Genes (9): PAO5, PAO2, PAO3, PAO4, PAO1, LDL2, LDL1, LDL3, FLD

Identifier: PWY-6441
Pathway class: Spermine and Spermidine Degradation
Linked pathways: putrescine -> putrescine degradation IV
References: PMID 18583528, 16406305

Summary:
Supporting evidence for this pathway in Arabidopsis thaliana col: This pathway is on the list of Accept-If-Predicted Pathways (AIPP) generated for the COMET project, which includes pathways that are present widely throughout the plant kingdom. The AIPP list contains pathways that are automatically accepted if they are predicted for any plant species database. However, AIPP pathways are not automatically imported into databases if they are not predicted by the Pathologic program. Summary from MetaCyc: General Background Polyamines are widespread in both prokaryotes and eukaryotes, with spermine, spermidine, and putrescine being the most abundant ones. Polyamines play important roles in cell growth and differentiation, in responses to abiotic stress such as potassium deficiency, osmotic shock, drought and salt stress, and in plant-pathogen interactions. In plants, polyamines can be degraded via two routes, the so-called terminal catabolic pathway and the back-conversion pathway. In both cases, H2O2 was produced as a by-product. In the terminal catabolic pathway plant apoplastic polyamine oxidases (PAOs) oxidize spermine and spermidine to propane-1,3-diamine, hydrogen peroxide and the corresponding aminoaldehydes. These compounds cannot be converted directly to other polyamines. Therefore, this route is referred to as the terminal catabolic pathway [PMID 16406305]. In the back-conversion pathway, polyamines are interconverted. The peroxisome-localized PAOs oxidize spermine to spermidine, and consequently oxidize spermidine to putrescine [PMID 18583528]. Putrescine can be further degraded by putrescine oxidase (see putrescine degradation IV). About This Pathway In the back-conversion pathway, unlike in mammals where acetyl-derivatives of spermine and spemidine are the best substrates of PAOs, the plant PAOs characterized so far act much better on spermine and/or spermidine than their acetyl-derivatives [PMID 18583528, 18703589, 16778015].
